Pathway figure: Stemness of Normal and Cancer Cells: The Influence of Methionine Needs and SIRT1/PGC-1A/PPARA Players
Paper: Stemness of Normal and Cancer Cells: The Influence of Methionine Needs and SIRT1/PGC-1α/PPAR-α Players. Youssef Siblini, et al. Cells. 2022 Nov;11(22):3607. PMC9688847, F1
Automatic matches of the figure's words to Homo sapiens gene names (unchecked): SHMT2, GLDC, MTAP, SHMT1, MTHFR, SRM, SMS, MTR, CBS, AHCY
Automatic matches of the figure's words to Mus musculus gene names (unchecked): Shmt2, Gldc, Mtap, Shmt1, thf, Mthfr, Srm, Sms, Mtr, Cbs, Ahcy

Caption: Simplified chart of the one-carbon metabolism. In the methionine cycle, methionine is converted into SAM via MAT. SAM is a universal methyl donor. SAM is converted to SAH in transmethylation reactions by methyltransferases. The resulting SAH is converted to homocysteine, which can either pass through the transsulfuration pathway, forming cystein in 2 steps catalyzed by CBS and CSE, or remethylated to methionine by MS, using the methyl group provided by Met-THF. The remethylation regenerates THF, which is then used to produce methylene-THF and Met-THF via SHMT1 and MTHFR, respectively. Methylene-THF can also be generated in the mitochondria by pathways that involve SHMT2 and GLDC. In the methionine salvage pathway, SAM decarboxylation produces an aminopropyl group donor for Putr and Spd synthesis. The donation of the aminopropyl group is catalyzed by aminopropyl transferases and produces MTA. MTA is converted back to SAM via MTAP. Abbreviations: AHCY, adenosylhomocysteinase; CBS, cystathionine beta synthase; CO2, carbon dioxide; CSE, cystathionine γ-lyase; Cys, cysteine; dcSAM, decarboxylated S-adenosylmethionine; GLDC, glycine decarboxylase; Gly, glycine; Hcy, homocysteine; MAT, methionine adenosyltransferase; methylene-THF, methylenetetrahydrofolate; Met-THF, methyltetrahydrofolate; MTA, methylthioadenosine; MTAP, methylthioadenosine phosphorylase; MTHFR, methylenetetrahydrofolate reductase; MTR, methionine synthase; MTs, methyltransferases; NH3, ammonia; Putr, putrescine; SAH, S-adenosylhomocysteine; SAM, S-adenosylmethionine; Ser, serine; SHMT1, serine hydroxymethyltransferase 1; SHMT2, serine hydroxymethyltransferase 2; SMS, spermine synthase; Spd, spermidine; Spm, spermine; SRM, spermidine synthase;; THF, tetrahydrofolate.
